A compound

Properties:
  Formula: C25H30N6O2
  Exact mass: 446.243
  Mol weight: 446.5447

The compound described above: MC-207,110
KEGG compound C11602

Cross-references:
  PubChem: 13767
  ChEBI: 6611
  PDB-CCD: MC2[PDBj]
  NIKKAJI: J1.243.647E
